Ortholog: bacteriochlorophyllide c C-7(1)-hydroxylase
KEGG ortholog K21312
Symbol: bciD
EC: 1.17.98.2

## Reactions catalysed
  2 S-Adenosyl-L-methionine + Bacteriochlorophyllide c + H2O <=> Bacteriochlorophyllide e + 2 5'-Deoxyadenosine + 2 L-Methionine (R11710)

## Pathways
  Porphyrin metabolism (map00860)
  Biosynthesis of secondary metabolites (map01110)

## Functional classification
  Enzymes > 1. Oxidoreductases > 1.17  Acting on CH or CH2 groups > 1.17.98  With other, known, physiological acceptors > 1.17.98.2  bacteriochlorophyllide c C-71-hydroxylase

## Cross-references
  COG: COG0502

## References
  Harada J et al. Specific gene bciD for C7-methyl oxidation in bacteriochlorophyll e biosynthesis of brown-colored green sulfur bacteria. PLoS One 8:e60026 (2013) doi:10.1371/journal.pone.0060026
